MIBiG BGC0001336: erdasporine A, erdasporine B, erdasporine C

Organism: uncultured bacterium (NCBI taxon 77133)
Biosynthetic class: other ('Alkaloid')
Locus: KF551865.1, positions 2596-15215. Evidence linking the locus to the compound: Heterologous expression; Gene expression correlated with compound production
Annotation: completeness complete, quality questionable.

Compounds
- erdasporine A: C22H15N3O3, 369.1113 Da; SMILES COC(=O)C1=C2C(=CN1)C3=C(C4=C2C5=CC=CC=C5N4)NC6=C3C=CC(=C6)O; bioactivity: cytotoxic; structure evidence: NMR; Mass spectrometry; database ids pubchem:102584105
- erdasporine B: C22H15N3O2, 353.1164 Da; SMILES COC(=O)C1=C2C(=CN1)C3=C(C4=C2C5=CC=CC=C5N4)NC6=CC=CC=C63; bioactivity: cytotoxic; database ids pubchem:102584106
- erdasporine C: C22H15N3O3, 369.1113 Da; SMILES COC(=O)C1C2=C3C4=CC=CC=C4NC3=C5C(=C2C(=O)N1)C6=CC=CC=C6N5; bioactivity: cytotoxic; database ids pubchem:102584107

Genes, in cluster order
- espM (asmbl_3, AHE14647.1): O-methyltransferase. predicted role: biosynthetic, additional
- espX (asmbl_4, AHE14649.1): FAD-binding monooxygenase. predicted role: biosynthetic, additional
- espO (asmbl_5, AHE14640.1): indole-3-pyruvic acid imine synthase EspO. predicted role: biosynthetic, additional; domains DAO
- espD (asmbl_6, AHE14639.1): chromopyrrolic acid synthase. predicted role: biosynthetic; domains indsynth
- espP (asmbl_7, AHE14641.1): cytochrome P450. predicted role: biosynthetic, additional; domains p450
- espT1 (asmbl_8, AHE14650.1): putative transporter EspT1. predicted role: transport
- espT2 (asmbl_9, AHE14642.1): putative transporter EspT2. predicted role: transport

References: PMID 24171465